Solid tumor microenvironment comprising hypoxia, inflammation, and immune cells impact DSB repair pathways in cancer cells
An Emerging Regulatory Role for the Tumor Microenvironment in the DNA Damage Response to Double-Strand Breaks. Tshering D. Lama-Sherpa, et al. Mol Cancer Res. ;18(2):185-193. PMC7002210, F3

The solid tumor microenvironment comprising hypoxia, inflammation, and immune cells impact DSB repair pathways in cancer cells. The diagrams were drawn using motifolio drawing toolkits (www.motifolio.com). A. In DCs, the presence of dsDNA activates the cGAS-STING pathway and leads to activation of IRF-3 and NF-kB enhancing the pro-inflammatory immune response. B. DSB-mediated expression of cellular cytokines, chemokines, and crosstalk between stromal cells in the solid tumor microenvironment serves important function in immune cell homing and migration.
